Zidovudine Action Pathway
Source: PathBank, through Pathway Commons. Organism: Homo sapiens.
Pathway Commons derived these pairs by rule from the database's reactions. Any PMIDs belong to those reactions, and may not test the pair.

Binary relations derived from the pathway's reactions:
zidovudine is used to produce Man-beta1-6-Ins-1-P-Cer(d18:0/2-OH-24:0)(1-).
ATP is used to produce adenosine 5'-monophosphate, diphosphate(4-).

Genes (0): 
Small molecules (5): ATP; Man-beta1-6-Ins-1-P-Cer(d18:0/2-OH-24:0)(1-); adenosine 5'-monophosphate; diphosphate(4-); zidovudine